A KEGG ortholog group

The ortholog described above: Golgin-45
KEGG ortholog K27568
Symbol: BLZF1

## Genes in model organisms
  Homo sapiens (human): BLZF1
  Mus musculus (house mouse): Blzf1
  Drosophila melanogaster (fruit fly): CG9356
  Caenorhabditis elegans (nematode): R12B2.2
  Rattus norvegicus (rat): Blzf1
